Polypeptide chain elongation in Burkholderia ambifaria (strain ATCC BAA-244 / DSM 16087 / CCUG 44356 / LMG 19182 / AMMD) (Burkholderia cepacia (strain AMMD))

Class: Protein biosynthesis

Member: Elongation factor P, gene efp (Bamb_1017), UniProt Q0BGZ7
  Location: Cytoplasm
  Function: Involved in peptide bond synthesis. Stimulates efficient translation and peptide-bond synthesis on native or reconstituted 70S ribosomes in vitro. Probably functions indirectly by altering the affinity of the ribosome for aminoacyl-tRNA, thus increasing their reactivity as acceptors for peptidyl transferase.
  Evidence for the pathway: by sequence model
